ENTPD4 (Homo sapiens): relations recorded in Comparative Toxicogenomics Database
Gene-to-gene relations here were derived automatically, often by joining two papers through a shared chemical. They need not mean that one gene acts on the other.

ENTPD4 has its expression controlled by INS [PMID 28628672]; NOG [PMID 27188386].
ENTPD4 is affected by 3-isobutyl-1-methyl-7H-xanthine [PMID 28628672]; 4,4'-sulfonyldiphenol [PMID 31601247]; Yessotoxin [PMID 30679557]; benzo[a]pyrene [PMID 27901495]; bis(2-ethylhexyl) phthalate [PMID 31163220]; bisphenol A [PMID 28628672]; cadmium atom [PMID 35301059]; carbamazepine [PMID 24752500]; coumestrol [PMID 19167446]; cyclosporin A [PMID 19770486, 25562108]; dexamethasone [PMID 28628672]; diclofenac [PMID 24752500]; dioxygen [PMID 20042640]; dorsomorphin [PMID 27188386]; doxorubicin [PMID 29803840]; hydrogen peroxide [PMID 21179406]; indometacin [PMID 28628672]; methylparaben [PMID 31745603]; nickel dichloride [PMID 17312168]; potassium chromate [PMID 22714537]; sunitinib [PMID 31533062]; torkinib [PMID 30679557]; trichostatin A [PMID 24935251, 26272509, 27188386]; valproic acid [PMID 23179753, 24935251, 25979313, 26272509, 27188386].